Isopentenyl diphosphate biosynthesis via mevalonate pathway in Ganoderma lucidum (Ling zhi medicinal fungus) (Bracket fungus)

Class: Isoprenoid biosynthesis

Sub-pathway: isopentenyl diphosphate from (R)-mevalonate
Step 3 of 3: Diphosphomevalonate decarboxylase, gene MVD, UniProt G9BIY1, EC 4.1.1.33
  (R)-5-diphosphomevalonate + ATP = isopentenyl diphosphate + ADP + CO2 + phosphate [RHEA:23732]
  Function: Diphosphomevalonate decarboxylase; part of the second module of ergosterol biosynthesis pathway that includes the middle steps of the pathway (By similarity). The second module involves the formation of farnesyl diphosphate, which is also an important intermediate in the biosynthesis of ubiquinone, dolichol, heme and prenylated proteins (By similarity). This module also plays a key role in the biosynthesis of triterpenes such as ganoderic acids (GA), a group of highly oxygenated lanostane-type triterpenoids which are well recognized as a main group of unique bioactive compounds in the medicinal mushroom Ganoderma lucidum (PubMed:22203490, PubMed:29476632). Activity by the mevalonate kinase first converts mevalonate into 5-phosphomevalonate (By similarity). 5-phosphomevalonate is then further converted to 5-diphosphomevalonate by the phosphomevalonate kinase (By similarity). The diphosphomevalonate decarboxylase MVD then produces isopentenyl diphosphate (PubMed:22203490). The isopentenyl-diphosphate delta-isomerase then catalyzes the 1,3-allylic rearrangement of the homoallylic substrate isopentenyl (IPP) to its highly electrophilic allylic isomer, dimethylallyl diphosphate (DMAPP) (By similarity). Finally the farnesyl diphosphate synthase FPS catalyzes the sequential condensation of isopentenyl pyrophosphate with dimethylallyl pyrophosphate, and then with the resultant geranylpyrophosphate to the ultimate product farnesyl pyrophosphate (PubMed:18540102).
  Evidence for the pathway: by sequence model
